Reaction: 5beta-cholestane-3alpha,7alpha,12alpha-triol,adrenodoxin:oxygen oxidoreductase (26-hydroxylating)
KEGG reaction R11142

## Equation
3alpha,7alpha,12alpha-Trihydroxy-5beta-cholestane + 6 Reduced adrenal ferredoxin + 6 H+ + 3 Oxygen <=> 3alpha,7alpha,12alpha-Trihydroxy-5beta-cholestanoate + 6 Oxidized adrenal ferredoxin + 4 H2O

## Compounds
  H2O (C00001, H2O)
  Oxygen (C00007, O2)
  H+ (C00080, H)
  Reduced adrenal ferredoxin (C00662)
  Oxidized adrenal ferredoxin (C00667)
  3alpha,7alpha,12alpha-Trihydroxy-5beta-cholestanoate (C04722, C27H46O5)
  3alpha,7alpha,12alpha-Trihydroxy-5beta-cholestane (C05454, C27H48O3)

## Substrate-product pairs
  3alpha,7alpha,12alpha-Trihydroxy-5beta-cholestanoate / 3alpha,7alpha,12alpha-Trihydroxy-5beta-cholestane (RC03368)

## Enzymes
  cholestanetriol 26-monooxygenase (EC 1.14.15.15)

## Orthologs
  cholestanetriol 26-monooxygenase (CYP27A1, K00488): human CYP27A1

## Comment
  three-step reaction (see R04807+R03507+R08761)

## Cross-references
  RHEA: 34634
